1-(9Z-octadecenoyl)-sn-glycero-3-phosphocholine + reduced [NADPH--hemoprotein reductase] + O2 = 1-[8-hydroxy-(9Z)-octadecenoyl]-sn-glycero-3-phosphocholine + oxidized [NADPH--hemoprotein reductase] + H2O + H(+)
Rhea reaction RHEA:50328

Left side:
- 1-(9Z-octadecenoyl)-sn-glycero-3-phosphocholine [1-O-oleoyl-sn-glycero-3-phosphocholine]: CHEBI:28610; formula C26H52NO7P, charge 0; SMILES CCCCCCCC/C=C\CCCCCCCC(=O)OC[C@@H](O)COP(=O)([O-])OCC[N+](C)(C)C
- reduced [NADPH--hemoprotein reductase]: GENERIC:11964; reactive part FMNH2 (CHEBI:57618)
- O2 [dioxygen]: CHEBI:15379; formula O2, charge 0; SMILES O=O
Right side:
- 1-[8-hydroxy-(9Z)-octadecenoyl]-sn-glycero-3-phosphocholine [1-O-(8-hydroxyoleoyl)-sn-glycero-3-phosphocholine]: CHEBI:132285; formula C26H52NO8P, charge 0; SMILES CCCCCCCC/C=C\C(O)CCCCCCC(=O)OC[C@@H](O)COP(=O)([O-])OCC[N+](C)(C)C
- oxidized [NADPH--hemoprotein reductase]: GENERIC:11965; reactive part FMN (CHEBI:58210)
- H2O [water]: CHEBI:15377; formula H2O, charge 0; SMILES O
- H(+) [hydron]: CHEBI:15378; formula H, charge 1; SMILES [H+]
Reaction SMILES (left to right): CCCCCCCC/C=C\CCCCCCCC(=O)OC[C@@H](O)COP(=O)([O-])OCC[N+](C)(C)C.CC1=C(C)C=C2C(=C1)NC1=C(NC(=O)NC1=O)N2C[C@H](O)[C@H](O)[C@H](O)COP(=O)([O-])[O-].O=O>>CCCCCCCC/C=C\C(O)CCCCCCC(=O)OC[C@@H](O)COP(=O)([O-])OCC[N+](C)(C)C.CC1=C(C)C=C2C(=C1)/N=C1/C(=O)[N-]C(=O)N=C1N2C[C@H](O)[C@H](O)[C@H](O)COP(=O)([O-])[O-].[H]O[H].[H+]
Status: approved, chemically balanced.

Enzymes curated in Swiss-Prot (2 proteins, 2 organisms):
- Homo sapiens (Human): CYP2W1, Cytochrome P450 2W1 (Q8TAV3; physiological direction left-to-right; experimental; PMID:22591743)
- Mus musculus (Mouse): Cyp2w1, Cytochrome P450 2W1 (E9Q816; physiological direction left-to-right; by similarity)

Literature: PMID:22591743
